Organism: Shewanella sp. (strain MR-7)

Member: Cytochrome c-552, gene nrfA (Shewmr7_3363), UniProt Q0HRB0, EC 1.7.2.2
  6 Fe(III)-[cytochrome c] + NH4(+) + 2 H2O = 6 Fe(II)-[cytochrome c] + nitrite + 8 H(+) [RHEA:13089]
  Cofactors: Ca(2+), heme c
  Location: Periplasm
  Function: Catalyzes the reduction of nitrite to ammonia, consuming six electrons in the process.
  Evidence for the pathway: by sequence model

Pathway: nitrate reduction (assimilation) (nitrogen metabolism) in Shewanella sp. (strain MR-7).
